Organism: Homo sapiens

Regulation collected from pathway and interaction resources:
1. ATM (Serine-protein kinase ATM) acts on [this gene product] [PhosphoSite, REACH, Sparser, iPTMnet; PMID 30874560]
2. ATR (Serine/threonine-protein kinase ATR) acts on [this gene product] [SPIKE; PMID 17478428]
3. BRAP (BRCA1-associated protein) inhibits [this gene product] [Lit-BM-17, SIGNOR; PMID 23105109]
4. COPS2+COPS3+COPS4+COPS5+COPS6+COPS7A+COPS7B+GPS1 complex activates [this gene product] [SPIKE; PMID 18926707]
5. Signalling regulators without a cited paper, each acts on [this gene product]: PRKD1 [PhosphoPoint]
6. FOXP3 (Forkhead box protein P3) regulates transcription of [this gene product] [HTRIdb; PMID 20554955]
7. hsa-miR-100 targets the mRNA of [this gene product] [miRTarBase; PMID 36714373]
8. hsa-miR-202-5p targets the mRNA of [this gene product] [miRTarBase; PMID 31952546]
9. Phosphorylation at Ser678 by ATM [PhosphoSite, REACH, Sparser; PMID 30874560]
10. Binding partners, no direction known: CARD9 [HINT, IntAct; PMID 33093067, 25416956, 31515488]; SART3 [HINT, Lit-BM-17; PMID 24526689, 27060135, 27255711, 28088760, 31330151, 33961781, 19615732, 24984263]; SPDL1 [HINT, IntAct; PMID 33961781, 25416956]; UBC [BioGRID, HINT; PMID 16005295, 19373254, 20622874, 24850914, 25527291, 27256865, 28088760, 28190767, 29576527, 34642328, 36114200]; [this gene product] [HINT, IntAct, Lit-BM-17; PMID 22001210, 30228188, 30713027, 35605756]

Intercellular roles and location: intracellular

Target: USP15
Identifier: Q9Y4E8
Protein name: Ubiquitin carboxyl-terminal hydrolase 15